gsb (gooseberry)
Drosophila melanogaster, DroID transcription factor to gene interactions

Targets from REDfly-18-JAN-11 (1):
- gsb (gooseberry)
